Organism: Arabidopsis thaliana
Source: PlantGSEA

Genes (20):
MPK18 MPK19 MPK12 ATMPK8 MPK4 MPK11 MPK9 MPK7 MPK5 MPK20 MPK2 MPK6 MPK3 MPK16 MPK15 MPK10 MPK17 MPK1 ATMPK13 MPK14

Set: MAP_KINASE_(MAPK)_FAMILY
MAP Kinase (MAPK) Family
Collection: other
